Organism: Cellvibrio japonicus (strain Ueda107) (Pseudomonas fluorescens subsp. cellulosa)

Sub-pathway: CMP-3-deoxy-D-manno-octulosonate from 3-deoxy-D-manno-octulosonate and CTP
Step 1 of 1: 3-deoxy-manno-octulosonate cytidylyltransferase, gene kdsB (CJA_1782), UniProt B3PFR9, EC 2.7.7.38
  3-deoxy-alpha-D-manno-oct-2-ulosonate + CTP = CMP-3-deoxy-beta-D-manno-octulosonate + diphosphate [RHEA:23448]
  Location: Cytoplasm
  Function: Activates KDO (a required 8-carbon sugar) for incorporation into bacterial lipopolysaccharide in Gram-negative bacteria.
  Evidence for the pathway: by sequence model

Pathway: CMP-3-deoxy-D-manno-octulosonate biosynthesis (nucleotide-sugar biosynthesis) in Cellvibrio japonicus (strain Ueda107) (Pseudomonas fluorescens subsp. cellulosa).
